# CPT2, carnitine palmitoyltransferase 2 (Homo sapiens)

Lipid-related gene in the LIPID MAPS Proteome Database (LMP000790). Gene ID 1376. UniProt P23786.

Synonyms: CPT1; CPTASE; IIAE4
Alternate names: carnitine O-palmitoyltransferase 2, mitochondrial; CPT II; carnitine palmitoyltransferase II
Map Location: 1p32
EC Number: 2.3.1.21
Summary: The protein encoded by this gene is a nuclear protein which is transported to the mitochondrial inner membrane. Together with carnitine palmitoyltransferase I, the encoded protein oxidizes long-chain fatty acids in the mitochondria. Defects in this gene are associated with mitochondrial long-chain fatty-acid (LCFA) oxidation disorders. [provided by RefSeq, Jul 2008]
Catalytic Activity: Palmitoyl-CoA + L-carnitine = CoA + L- palmitoylcarnitine.
Disease: Carnitine palmitoyltransferase 2 deficiency infantile (CPT2DI) [MIM
Disease: Carnitine palmitoyltransferase 2 deficiency late-onset (CPT2D) [MIM
Disease: Carnitine palmitoyltransferase 2 deficiency lethal neonatal (CPT2D-LN) [MIM
Disease: Encephalopathy, acute, infection-induced, 4 (IIAE4) [MIM
Pathway: Lipid metabolism; fatty acid beta-oxidation.
Similarity: Belongs to the carnitine/choline acetyltransferase family.
Subcellular Location: Mitochondrion inner membrane; Peripheral membrane protein; Matrix side.
KEGG pathways: PPAR signaling pathway
BioCyc pathways: mitochondrial L-carnitine shuttle pathway
Reactome pathways: PPARA activates gene expression
GO function: carnitine O-palmitoyltransferase activity (NAS)
GO process: carnitine shuttle (TAS); cellular lipid metabolic process (TAS); fatty acid beta-oxidation (IEA); small molecule metabolic process (TAS)
GO component: mitochondrial inner membrane (NAS); mitochondrion (IDA); nucleolus (IDA); nucleus (IDA)
Domains: Acyltransferase ChoActase/COT/CPT